Scopolamine
Homo sapiens, Comparative Toxicogenomics Database, MeSH D012601

Scopolamine results in decreased expression of protein:
- GAP43, MAP2, NEFH (PMID 22096544)

Scopolamine results in increased activity of protein:
- ACHE (PMID 20694781)

Scopolamine results in decreased activity of protein:
- CHAT (PMID 20694781)

Interactions in context:
- kangshuai yizhi inhibits the reaction [Scopolamine results in increased activity of ACHE protein] (PMID 20694781)
- [AGT protein modified form binds to and results in decreased activity of LNPEP protein] which results in decreased susceptibility to Scopolamine (PMID 11707427)
- kangshuai yizhi inhibits the reaction [Scopolamine results in decreased activity of CHAT protein] (PMID 20694781)
- Scopolamine binds to [CHRNA4 protein binds to CHRNB2 protein] (PMID 15733544)
- Scopolamine promotes the reaction [Acetylcholine affects the activity of [CHRNA4 protein binds to CHRNB2 protein]] (PMID 15733544)
- Ashwagandha inhibits the reaction [Scopolamine results in decreased expression of GAP43 protein] (PMID 22096544)
- withanone inhibits the reaction [Scopolamine results in decreased expression of GAP43 protein] (PMID 22096544)
- Scopolamine inhibits the reaction [[Carbachol results in increased activity of [GRM4 protein binds to KCNJ3 protein]] which results in increased import of Thallium] (PMID 18171729)
- Ashwagandha inhibits the reaction [Scopolamine results in decreased expression of MAP2 protein] (PMID 22096544)
- withanone inhibits the reaction [Scopolamine results in decreased expression of MAP2 protein] (PMID 22096544)
- Ashwagandha inhibits the reaction [Scopolamine results in decreased expression of NEFH protein] (PMID 22096544)
- withanone inhibits the reaction [Scopolamine results in decreased expression of NEFH protein] (PMID 22096544)
- Scopolamine inhibits the reaction [SLC47A1 protein results in increased uptake of 1-Methyl-4-phenylpyridinium] (PMID 22419765)
- Scopolamine inhibits the reaction [SLC47A2 protein results in increased uptake of 1-Methyl-4-phenylpyridinium] (PMID 22419765)

Effects on cell and tissue processes:
- Ashwagandha inhibits the reaction [Scopolamine results in increased positive regulation of neuron apoptotic process], in Neurons, Cell Line (PMID 22096544)
- Scopolamine results in increased positive regulation of neuron apoptotic process, in Neurons, Cell Line (PMID 22096544)
- withanone inhibits the reaction [Scopolamine results in increased positive regulation of neuron apoptotic process], in Neurons, Cell Line (PMID 22096544)
- Scopolamine results in decreased regulation of blood pressure, in Cardiovascular System (PMID 9557925)
- Scopolamine results in increased regulation of blood pressure, in Cardiovascular System (PMID 2529888)
- Scopolamine affects regulation of heart rate, in Heart (PMID 8227787, 8227788)
- Scopolamine inhibits the reaction [Pirenzepine inhibits the reaction [Terbutaline results in increased regulation of heart rate]], in Heart (PMID 10824634)
- Scopolamine results in decreased regulation of heart rate, in Heart (PMID 7995316, 9557925)
- Scopolamine results in increased regulation of heart rate, in Heart (PMID 2529888)
- Scopolamine inhibits the reaction [Sarin results in increased smooth muscle contraction], in Intestine, Small (PMID 30763608)
